Pathway: L-threonine biosynthesis
Organism: Haemophilus influenzae (strain PittEE)

Class: Amino-acid biosynthesis

Sub-pathway: L-threonine from L-aspartate
Step 4 of 5: Homoserine kinase, gene thrB (CGSHiEE_02845), UniProt A5UB54, EC 2.7.1.39
  L-homoserine + ATP = O-phospho-L-homoserine + ADP + H(+) [RHEA:13985]
  Location: Cytoplasm
  Evidence for the pathway: by sequence model
